EVA1A
Organism: Homo sapiens
Identifier: Q9H8M9
Protein name: Protein eva-1 homolog A

Regulation collected from pathway and interaction resources:
AR (Androgen receptor) regulates transcription of EVA1A [HTRIdb; PMID 20610535]
FOXP3 (Forkhead box protein P3) regulates transcription of EVA1A [HTRIdb; PMID 20554955]
Binding partners, no direction known: GYPA [HuRI, IntAct; PMID 32296183]; PTN [HPRD, SPIKE; PMID 16169070, 17145710]; SAT1 [HPRD, SPIKE; PMID 16169070, 17145710]

Intercellular roles and location: intracellular, transmembrane, transmembrane predicted